Caption: PDE4-inhibitor-induced apoptosis in B-CLL cells appears to occur by a PKA-mediated pathway, as the percentage of cells that undergo apoptosis following rolipram treatment is reduced by co-treatment with the PKA antagonist Rp-8-Br-cAMPS. In contrast, activation of the cAMP effector EPAC1 by the EPAC-specific agonist 8-CPT-2Me-cAMP is anti-apoptotic in B-CLL cells. As the net effect of PDE4 inhibitor treatment is to induce apoptosis in B-CLL cells, the pro-apoptotic PKA-mediated pathway appears to predominate over the anti-apoptotic effects of PDE4-inhibitor-mediated EPAC activation. One study reported that PKA signalling induces apoptosis in B-CLL cells by activating PP2A, which in turn dephosphorylates BAD, releasing it from 14-3-3 proteins, and allowing BAD to initiate apoptosis through a mitochondrial pathway. Cyt C, cytochrome c.
Paper: Cyclic nucleotide phosphodiesterases as targets for treatment of haematological malignancies. Adam Lerner, et al. Biochem J. 2006 Jan 1;393(Pt 1):21-41. PMC1383661, Figure 3
Pathway figure: Cyclic nucleotide phosphodiesterases as targets for treatment of haematological malignancies
